Primaquine
Homo sapiens, Comparative Toxicogenomics Database, MeSH D011319

Primaquine results in increased expression of mRNA:
- CXCL8, EREG, SLPI (PMID 32816093)
- CYP1A1, CYP1A2 (PMID 12451431)
- CYP1B1 (PMID 12623754)

Primaquine results in decreased activity of protein:
- CYP1A1, CYP1B1 (PMID 33814510)
- ABCB11 (PMID 20829430)
- ABCB4 (PMID 28437613)

Primaquine results in increased expression of protein:
- CYP1A1 (PMID 14742684)
- F3 (PMID 25569083)
- HBG2 (PMID 19616568)

Primaquine results in decreased expression of mRNA:
- IL1A, IL1B, IL24 (PMID 32816093)

Primaquine results in increased activity of promoter:
- CYP1A1, CYP1A2 (PMID 18502397)

Primaquine results in increased activity of protein:
- CYP1A1 (PMID 12451431)

Interactions in context:
- CYP1A1 protein results in increased susceptibility to Primaquine (PMID 26477383)
- CYP1A2 protein affects the metabolism of Primaquine (PMID 12920490)
- [CYP1A2 protein results in increased expression of HBG2 protein] which affects the susceptibility to Primaquine (PMID 19616568)
- CYP1A2 protein results in increased metabolism of Primaquine (PMID 19616568)
- [CYP2B6 protein results in increased expression of HBG2 protein] which affects the susceptibility to Primaquine (PMID 19616568)
- CYP2B6 protein results in increased metabolism of Primaquine (PMID 19616568)
- CYP2D6 protein affects the metabolism of Primaquine (PMID 12920490)
- [CYP2D6 protein results in increased expression of HBG2 protein] which affects the susceptibility to Primaquine (PMID 19616568)
- CYP2D6 protein results in increased metabolism of Primaquine (PMID 19616568)
- CYP2D6 protein results in increased susceptibility to Primaquine (PMID 26477383)
- [CYP2E1 protein results in increased expression of HBG2 protein] which affects the susceptibility to Primaquine (PMID 19616568)
- CYP2E1 protein results in increased metabolism of Primaquine (PMID 19616568)
- [CYP3A4 protein results in increased expression of HBG2 protein] which affects the susceptibility to Primaquine (PMID 19616568)
- CYP3A4 protein results in increased metabolism of Primaquine (PMID 19616568)
- Primaquine inhibits the reaction [EGF protein results in increased uptake of and results in increased degradation of EGFR protein] (PMID 23125191)
- G6PD protein affects the susceptibility to Primaquine (PMID 19616568)
- G6PD protein results in decreased susceptibility to Primaquine (PMID 22330256)
- Disulfiram promotes the reaction [Primaquine results in increased expression of HBG2 protein] (PMID 19616568)
- Ditiocarb promotes the reaction [Primaquine results in increased expression of HBG2 protein] (PMID 19616568)
- Fluoxetine inhibits the reaction [Primaquine results in increased expression of HBG2 protein] (PMID 19616568)
- Thiotepa inhibits the reaction [Primaquine results in increased expression of HBG2 protein] (PMID 19616568)
- Troleandomycin inhibits the reaction [Primaquine results in increased expression of HBG2 protein] (PMID 19616568)
- Primaquine binds to and results in decreased activity of NQO2 protein (PMID 15078100)
- Primaquine inhibits the reaction [SLC22A2 protein results in increased uptake of 4-(4-dimethylaminostyryl)-1-methylpyridinium] (PMID 21599003)

Effects on cell and tissue processes:
- alpha-naphthoflavone inhibits the reaction [[CYP1A1 protein results in increased susceptibility to Primaquine] which results in increased cell death], in Hep G2 Cells (PMID 26477383)
- [CYP1A1 protein results in increased susceptibility to Primaquine] which results in increased cell death, in Hep G2 Cells (PMID 26477383)
- [CYP2D6 protein results in increased susceptibility to Primaquine] which results in increased cell death, in Hep G2 Cells (PMID 26477383)
- Primaquine results in increased negative regulation of cell population proliferation, in THP-1 Cells (PMID 32739440)
